Inflammatory response due to the signaling cascade when HMGB-1 interacts with surface receptors TLR2/TLR4, TREM1, and RAGE
Novel understanding of high mobility group box-1 in the immunopathogenesis of incisional hernias. Nicholas K. Larsen, et al. Expert Rev Clin Immunol. ;15(7):791-800. PMC6581583, F3

Inflammatory response due to the signaling cascade when HMGB-1 interacts with surface receptors TLR2/TLR4, TREM1, and RAGE. Upon interacting with TLR2/4, HMGB-1 activates the MyD88, or TRIF only for TLR4 and results in the upregulation of NF-κB, c-fos, and AP-1, which are inflammatory cytokines. When HMGB-1 interacts with TREM1, the DAP12 or ITAM pathway is triggered and results in the activation of inflammatory cytokines, c-fos, ELK1, and NF-κB, and it results in the inhibition of apoptosis. Finally, when HMGB-1 interacts with RAGE the m-Di9–1 pathway is activated. This results in NF-κB and AP-1 upregulation and enhancing the inflammatory response. Ultimately, the synergistic interactions of HMGB-1 and these surface receptors results in the increase of the inflammatory response and causes ECM disorganization.

Possible Homo sapiens genes, matched automatically to the figure's text: HMGB1, TREM1, TLR2, TLR4, MYD88, GRB2, IRAK4, IRAK1, IRAK2, TRAF6, CDC42, SRC, RAC1, PDK1, IRF3
